Pathway figure: Considering the spectrum of colorectal cancer (CRC)—conventional adenomas progress by the sequential accumulation of genetic mutations and chromosomal instability causing microsatellite stable (MSS) tumours
Paper: British Society of Gastroenterology position statement on serrated polyps in the colon and rectum. James E East, et al. Gut. 2017 Jul;66(7):1181-1196. PMC5530473, F1
Text mining of the figure suggests these Homo sapiens genes: FAP, BRAF, APC, KRAS, CTNNB1, MSH2, MSH6, MLH1, MLH3, PMS2, PMS1, MGMT, SMAD4

Caption: Considering the spectrum of colorectal cancer (CRC)—conventional adenomas progress by the sequential accumulation of genetic mutations and chromosomal instability causing microsatellite stable (MSS) tumours. Microsatellite instability (MSI) is the result of defective DNA repair through inactivation of mismatch repair genes and is epitomised by the germline mutation of Mis-Match Repair (MMR) genes seen in Lynch syndrome (hereditary non-polyposis coli). The sessile serrated neoplasia pathway is often initiated by genetic mutation of BRAF or KRAS genes but then progresses by methylation of tumour suppressing genes (CpG island methylator phenotype (CIMP)). Both MSS and unstable tumours can result depending on the genes epigenetically silenced as the lesions progress. Comparatively, little is known about the traditional serrated pathway, but evidence is accumulating that this is a distinct molecular subtype. FAP, familial adenomatous polyposis.
